Organism: Escherichia coli K-12 MG1655
EC: 2.4.-.-
General function: cellular response to DNA damage stimulus

## Gene Ontology
Function: cellular response to DNA damage stimulus

Protein: Uncharacterized protein YaiP (yaiP, b0363, UniProt Q47536)